Organism: Homo sapiens

Regulation collected from pathway and interaction resources:
1. Binding partners, no direction known: TCF12 [HINT, HuRI; PMID 14516699, 33961781]; TCF4 [HINT, HuRI; PMID 33961781]

Intercellular roles and location: intracellular

Target: TCF23
Identifier: Q7RTU1
Protein name: Transcription factor 23